# LYAR (Ly1 antibody reactive)

Organism: Homo sapiens
Source: CollecTRI
Content: signed transcription factor to target gene interactions collected from curated and text-mined resources

Repressed targets (1):
- IRF3 (interferon regulatory factor 3): GOA; PMID 31413131
